3,5-dioxohexanoate:acetyl-CoA acetone transferase
KEGG reaction R13361

[Equation]
Triacetate + Acetyl-CoA <=> Acetoacetate + Acetoacetyl-CoA

[Compounds]
- Acetyl-CoA (C00024, C23H38N7O17P3S)
- Acetoacetate (C00164, C4H6O3)
- Acetoacetyl-CoA (C00332, C25H40N7O18P3S)
- Triacetate (C01757, C6H8O4)

[Enzymes]
- 3,5-dioxohexanoate:acetyl-CoA acetone transferase (EC 2.3.1.319)
